3-oxohexadecanoyl-[ACP] + NADPH + H(+) = (3R)-hydroxyhexadecanoyl-[ACP] + NADP(+)
Rhea reaction RHEA:41904

Left side:
- 3-oxohexadecanoyl-[ACP]: GENERIC:9649; reactive part O-(S-3-oxohexadecanoylpantetheine-4'-phosphoryl)-L-serine residue (CHEBI:78478)
- NADPH [NADPH(4−)]: CHEBI:57783; formula C21H26N7O17P3, charge -4; SMILES NC(=O)C1=CN([C@@H]2O[C@H](COP(=O)([O-])OP(=O)([O-])OC[C@H]3O[C@@H](n4cnc5c(N)ncnc54)[C@H](OP(=O)([O-])[O-])[C@@H]3O)[C@@H](O)[C@H]2O)C=CC1
- H(+) [hydron]: CHEBI:15378; formula H, charge 1; SMILES [H+]
Right side:
- (3R)-hydroxyhexadecanoyl-[ACP]: GENERIC:9650; reactive part O-(S-3R-hydroxyhexadecanoylpantetheine-4'-phosphoryl)-L-serine residue (CHEBI:78480)
- NADP(+) [NADP(3−)]: CHEBI:58349; formula C21H25N7O17P3, charge -3; SMILES NC(=O)c1ccc[n+]([C@@H]2O[C@H](COP(=O)([O-])OP(=O)([O-])OC[C@H]3O[C@@H](n4cnc5c(N)ncnc54)[C@H](OP(=O)([O-])[O-])[C@@H]3O)[C@@H](O)[C@H]2O)c1
Reaction SMILES (left to right): *N[C@@H](COP(=O)([O-])OCC(C)(C)[C@@H](O)C(=O)NCCC(=O)NCCSC(=O)CC(=O)CCCCCCCCCCCCC)C(*)=O.NC(=O)C1=CN([C@@H]2O[C@H](COP(=O)([O-])OP(=O)([O-])OC[C@H]3O[C@@H](N4C=NC5=C4N=CN=C5N)[C@H](OP(=O)([O-])[O-])[C@@H]3O)[C@@H](O)[C@H]2O)C=CC1.[H+]>>*N[C@@H](COP(=O)([O-])OCC(C)(C)[C@@H](O)C(=O)NCCC(=O)NCCSC(=O)C[C@H](O)CCCCCCCCCCCCC)C(*)=O.NC(=O)C1=CC=C[N+]([C@@H]2O[C@H](COP(=O)([O-])OP(=O)([O-])OC[C@H]3O[C@@H](N4C=NC5=C4N=CN=C5N)[C@H](OP(=O)([O-])[O-])[C@@H]3O)[C@@H](O)[C@H]2O)=C1
Status: approved, chemically balanced.

Enzymes curated in Swiss-Prot (6 proteins, 6 organisms):
- Escherichia coli (strain K12): fabG, 3-oxoacyl-[acyl-carrier-protein] reductase FabG (P0AEK2; physiological direction left-to-right; experimental; PMID:8910376)
- Homo sapiens (Human): FASN, Fatty acid synthase (P49327; physiological direction left-to-right; experimental; PMID:7567999, PMID:8962082, PMID:9356448)
- Bos taurus (Bovine): FASN, Fatty acid synthase (Q71SP7; physiological direction left-to-right; curator inference; PMID:16772574)
- Gallus gallus (Chicken): FASN, Fatty acid synthase (P12276; physiological direction left-to-right; by similarity)
- Mus musculus (Mouse): Fasn, Fatty acid synthase (P19096; physiological direction left-to-right; by similarity)
- Rattus norvegicus (Rat): Fasn, Fatty acid synthase (P12785; physiological direction left-to-right; by similarity)

Literature: PMID:7567999, PMID:8910376, PMID:8962082
